Pathway figure: ANGPTL8 Regulatory Pathway
Paper: Biological Pathways Leading From ANGPTL8 to Diabetes Mellitus–A Co-expression Network Based Analysis. Amnah Siddiqa, et al. Front Physiol. 2018;9:1841. PMC6309236, F4
Possible Mus musculus genes, matched automatically to the figure's text: Th, nt, ag

Caption: Presence of co-expressed genes of ANGPTL8 in the ANGPTL8 Regulatory Pathway (pathway id:WP3915 (www.wikipathways.org/instance/WP3915)). Thirteen genes in the ANGPTL8 regulatory pathway which are also identified to be co-expressed with it are marked with red color. These genes (MAPK8, CYP3A4, PIK3R2, PIK3R4, PRKAB2, ANGPTL8, G6PC, MAP3K11, FLOT1, PIK3C2G, SHC1, SLC16A2, RAPGEF1) belong to different signaling arms of the pathway. Among these genes, SHC1 and PIK3C2G are also identified as hub genes.
